Pathway figure: SUIT reference protocols RP1 and RP2
Paper: Bioenergetic profiles and respiratory control in mitochondrial physiology: Precision analysis of oxidative phosphorylation. Alba Timón‐Gómez, et al. Exp Physiol. 2026 Jan;111(1). PMC12756878, F2
Automatic matches of the figure's words to Homo sapiens gene names (unchecked): RP1, RP2, REN, AIR
Automatic matches of the figure's words to Mus musculus gene names (unchecked): Rp1, Rp2, Ce1, gp

Caption: SUIT reference protocols RP1 and RP2. (a) Coupling and pathway control diagrams for mitochondrial preparations (Table 2). Comparable states in RP1 and RP2 are indicated by circles and connected by lines. Nomenclature for ET‐pathway states from Figure 1. Preparatory titration steps are indicated by ‘+’ before the added compound. Changes in the coupling control states (Table 3) and pathway control states (Table 4) are shown by sequential numbers. (b) Representative traces of O2 concentration (µM) (blue line) and O2 flux per volume V (pmol s−1 mL−1) (red line; corrected for instrumental background O2 flux) in HEK 293T cells. Titrations are indicated by arrows. Titration spikes were eliminated. Oxygen concentration was kept above 50 µM by intermittent reoxygenations (air, open chamber, blue shade indicating sections when O2 flux was not measured). Sequence of respiratory states in RP1, characterized by titrations and corresponding rates (see Tables 3 and 4): ce1, routine respiration R of living cells. +Dig, digitonin 10 mg mL−1; permeabilization of plasma membrane (transition from ce to pce), residual endogenous respiration ren. 1PM, pyruvate 5 mM and malate 2 mM; N‐pathway leak respiration N{PM}L. 2D, ADP 2.5 mM; N‐pathway OXPHOS capacity N{PM}P. 2c, cytochrome c 10 µM; N{PM}[c]P; test of mtOM integrity. 3U4, uncoupler titrations to optimum CCCP concentration 4 µM; NADH‐linked ET capacity N{PM}E. 4G, glutamate 10 mM; NE. 5S, succinate 10 mM; NS‐pathway ET capacity NSE. 6Oct, octanoylcarnitine 0.5 mM; FNS‐pathway ET capacity FNSE. 7Rot, rotenone 0.5 mM inhibiting CI; succinate‐pathway ET capacity SE. 8Gp, glycerophosphate 10 mM; SGpE. 9Ama, antimycin A 2.5 µM inhibiting CIII; residual oxygen consumption rox. 10AsTm, ascorbate 2 mM and TMPD 0.5 mM; substrates for CIV stimulation; the chamber was kept open for 20 min to allow for redox equilibration without depletion of oxygen (Doerrier et al., 2018). 11Azd, sodium azide 200 mM inhibiting CIV; oxygen‐dependent chemical background flux chb. Sequence of respiratory states in RP2: ce1, R. +Dig, ren. +D, stimulating ren. +M.1, 1Oct and 1c, malate 0.1 mM, Oct and cytochrome c, F‐pathway OXPHOS capacity FP = J(1Oct(c)) − J(+M.1). 2M2, malate 2 mM supporting the anaplerotic N‐pathway F(N)P. 3P, FN{PM}P. 4G, FNP. 5S, FNSP. 6Gp, FNSGpP. 7U4, uncoupler titrations to optimum CCCP concentration 4 µM; FNSGpE. 8Rot, SGpE. 9Ama, rox. 10AsTm. 11Azd, chb. CIV activity = J(10AsTm) − J(11Azd) at closely matched O2 concentrations. See Tables 1, 2, 3, 4 for abbreviations. Data repository (Timón‐Gómez et al., 2024): 2021‐11‐16 P6‐02 and 2021‐11‐17 P7‐02
